Spermidine biosynthesis in Clostridium tetani (strain Massachusetts / E88)

Class: Amine and polyamine biosynthesis

Sub-pathway: spermidine from putrescine
Step 1 of 1: Polyamine aminopropyltransferase, gene speE (CTC_02249), UniProt Q891W4, EC 2.5.1.16
  S-adenosyl 3-(methylsulfanyl)propylamine + putrescine = S-methyl-5'-thioadenosine + spermidine + H(+) [RHEA:12721]
  Location: Cytoplasm
  Evidence for the pathway: by sequence model
